Ornithine Decarboxylase Antizyme Induces Hypomethylation of Genome DNA and Histone H3 Lysine 9 Dimethylation (H3K9me2) in Human Oral Cancer Cell Line
Ornithine Decarboxylase Antizyme Induces Hypomethylation of Genome DNA and Histone H3 Lysine 9 Dimethylation (H3K9me2) in Human Oral Cancer Cell Line. Daisuke Yamamoto, et al. PLoS One. 2010;5(9):e12554. PMC2933235, F1

ODC is a key enzyme of polyamine synthesis by catalyzing from L-ornithine to putrescine. OAZ is an inhibitory molecule of ODC activity by mediating degradation of ODC protein. SAM serves as a methyl donor in methylation reactions as well as precursor of dcSAM production. dcSAM is an aminopropyl donor of polyamine biosynthesis but it also acts as a competitive inhibitor of SAM virtually in all methylation reactions. Inhibition of ODC activity leads to polyamine depletion and dcSAM accumulation, which inhibits methylation reactions.

Automatic matches of the figure's words to Homo sapiens gene names (unchecked): ZNF423
